Ortholog: polycystin 1L2
KEGG ortholog K04988
Symbol: PKD1L2

Functional classification:
KEGG Orthology (KO) > Brite Hierarchies > Protein families: signaling and cellular processes > Ion channels
KEGG Orthology (KO) > Brite Hierarchies > Protein families: signaling and cellular processes > Lectins
Ion channels > Voltage-gated cation channels > Transient receptor potential channel (TRP)
Lectins > C-Type lectins > Others

Genes in model organisms:
Homo sapiens (human): PKD1L2
Mus musculus (house mouse): Pkd1l2
Rattus norvegicus (rat): Pkd1l2
Danio rerio (zebrafish): pkd1l2b, pkd1l2a

Cross-references:
GO: 0005262
TC: 1.A.5.1

References:
Yuasa T et al. Polycystin-1L2 is a novel G-protein-binding protein. Genomics 84:126-38 (2004) doi:10.1016/j.ygeno.2004.02.008
